Equation: 3-(indol-3-yl)lactate + NAD(+) = indole-3-pyruvate + NADH + H(+)
Left side:
- 3-(indol-3-yl)lactate: CHEBI:17282; formula C11H10NO3, charge -1; SMILES O=C([O-])C(O)Cc1c[nH]c2ccccc12
- NAD(+) [NAD(1−)]: CHEBI:57540; formula C21H26N7O14P2, charge -1; SMILES NC(=O)c1ccc[n+]([C@@H]2O[C@H](COP(=O)([O-])OP(=O)([O-])OC[C@H]3O[C@@H](n4cnc5c(N)ncnc54)[C@H](O)[C@@H]3O)[C@@H](O)[C@H]2O)c1
Right side:
- indole-3-pyruvate [3-(indol-3-yl)pyruvate]: CHEBI:17640; formula C11H8NO3, charge -1; SMILES O=C([O-])C(=O)Cc1c[nH]c2ccccc12
- NADH [NADH(2−)]: CHEBI:57945; formula C21H27N7O14P2, charge -2; SMILES NC(=O)C1=CN([C@@H]2O[C@H](COP(=O)([O-])OP(=O)([O-])OC[C@H]3O[C@@H](n4cnc5c(N)ncnc54)[C@H](O)[C@@H]3O)[C@@H](O)[C@H]2O)C=CC1
- H(+) [hydron]: CHEBI:15378; formula H, charge 1; SMILES [H+]
Reaction SMILES (left to right): O=C([O-])C(O)CC1=CN/C2=C/C=C\C=C\12.NC(=O)C1=CC=C[N+]([C@@H]2O[C@H](COP(=O)([O-])OP(=O)([O-])OC[C@H]3O[C@@H](N4C=NC5=C4N=CN=C5N)[C@H](O)[C@@H]3O)[C@@H](O)[C@H]2O)=C1>>O=C([O-])C(=O)CC1=CNC2=C1C=CC=C2.NC(=O)C1=CN([C@@H]2O[C@H](COP(=O)([O-])OP(=O)([O-])OC[C@H]3O[C@@H](N4C=NC5=C4N=CN=C5N)[C@H](O)[C@@H]3O)[C@@H](O)[C@H]2O)C=CC1.[H+]
Status: approved, chemically balanced.

Enzymes curated in Swiss-Prot (2 proteins, 2 organisms):
- Clostridium sporogenes (strain ATCC 15579): fldH (J7SHB8; physiological direction right-to-left; experimental; PMID:29168502, PMID:4384683)
- Clostridium sporogenes (strain ATCC 7955 / DSM 767 / NBRC 16411 / NCIMB 8053 / NCTC 8594 / PA 3679): fldH (G9EZR6; physiological direction right-to-left; by similarity)

Literature: PMID:10849007, PMID:29168502, PMID:6354130, PMID:4384683

Enzyme classification: EC 1.1.1.110, aromatic 2-oxoacid reductase
Gene Ontology function: GO:0047722 indolelactate dehydrogenase (NAD+) activity
Cross-references: MetaCyc INDOLELACTATE-DEHYDROGENASE-RXN; KEGG R01971
Rhea entry RHEA:20133.
